Relations of Homo sapiens PLTP in Comparative Toxicogenomics Database, through Pathway Commons
Pathway Commons computed the links between genes from records about chemicals. Many just mean that two genes share a chemical or a treatment in the cited papers.

PLTP catalyses a step that precedes the step catalysed by SCARB1 [PMID 12754275, 17533223, 21291703].
PLTP changes the state of APOA1 [PMID 12754275, 14559902]; BID [PMID 12754275, 20972769]; CCK; GCG [PMID 838844]; GH1 [PMID 838844, 1890151].
PLTP has its expression controlled by INS [PMID 28628672]; NOG [PMID 27188386]; PPARD [PMID 16197558].
PLTP is affected by 2,2',4,4'-Tetrabromodiphenyl ether [PMID 31675489]; 2,4,6-tribromophenol [PMID 31675489]; 2,4-dibromophenyl 2,4,6-tribromophenyl ether [PMID 31675489]; 3,3',5,5'-tetrabromobisphenol A [PMID 31675489]; 3-isobutyl-1-methyl-7H-xanthine [PMID 28628672]; 4,4'-sulfonyldiphenol [PMID 28628672]; Arsenic [PMID 25304211]; Arsenic Trioxide [PMID 19128835]; GW 3965 [PMID 17449538]; GW 501516 [PMID 16197558]; aflatoxin B1 [PMID 20106945, 21632981, 21641981]; all-trans-retinoic acid [PMID 16054129, 21934132]; aristolochic acid A [PMID 33212167]; atrazine [PMID 22378314]; benzo[a]pyrene [PMID 20106945, 21632981, 21964900, 22316170, 27901495]; benzo[a]pyrene diol epoxide I [PMID 20382639]; bezafibrate [PMID 12754275]; bisphenol A [PMID 28628672, 29275510, 30248606, 30951980, 31675489, 32156529]; butan-1-ol [PMID 29432896]; butanal [PMID 26079696]; calcitriol [PMID 26485663]; chloropicrin [PMID 26352163]; cisplatin [PMID 27392435]; cytarabine [PMID 21198554]; decabromodiphenyl ether [PMID 31675489].
PLTP is affected by dexamethasone [PMID 28628672]; dorsomorphin [PMID 27188386]; entinostat [PMID 26272509, 27188386]; ethanol [PMID 29432896]; indometacin [PMID 28628672]; isotretinoin [PMID 20436886]; methotrexate [PMID 17379860]; obeticholic acid [PMID 27939613]; paracetamol [PMID 22230336]; quercetin [PMID 21632981]; sarin [PMID 19522546]; sunitinib [PMID 31533062]; temozolomide [PMID 31758290]; valproic acid [PMID 17292431, 23179753, 24535564, 25979313, 27188386, 28001369 and 2 more].